ATP5PF: pathway-derived functional interactions
Reactome functional interaction network. Organism: Homo sapiens.

ATP5PF is functionally linked, without direction, to [same complex, shared input] LONP1.
ATP5PF is functionally linked, without direction, to [same complex] ATP5F1A, ATP5F1B, ATP5F1C, ATP5F1D, ATP5F1E, ATP5MC1, ATP5MC2, ATP5MC3, ATP5ME, ATP5MF, ATP5MG, ATP5MJ, ATP5MK, ATP5PB, ATP5PD, ATP5PO, DMAC2L, MT-ATP6, MT-ATP8.